Compound: Dihydrozeatin
KEGG compound C02029
Also called: 2-Methyl-4-(1H-purin-6-ylamino)butan-1-ol; N6-(4-Hydroxyisopentanyl)adenine

Properties
  Formula: C10H15N5O
  Exact mass: 221.1277
  Mol weight: 221.26

Reactions
  Dihydrozeatin + NADP+ <=> Zeatin + NADPH + H+ (R05702, EC 1.3.1.69)
  Dihydrozeatin riboside + H2O <=> Dihydrozeatin + D-Ribose (R08074)
  Dihydrozeatin + UDP-glucose <=> Dihydrozeatin-O-glucoside + UDP (R08076, EC 2.4.1.-)

Pathways
  Zeatin biosynthesis (map00908)
  Biosynthesis of secondary metabolites (map01110)
  Plant hormone signal transduction (map04075)

Cross-references
  CAS: 23599-75-9
  PubChem: 5123
  KNApSAcK: C00000093
  NIKKAJI: J20.658J
